phenylhydrazine
Rattus norvegicus, Comparative Toxicogenomics Database, MeSH C030299

Phenylhydrazine results in increased expression of mRNA:
- Ahsp, Akap10, Alas2, Ceacam4, Emb, Fcgr2b, Flg, Gpnmb, Hba-a1, Hbe2, Hmox1, Lbp, Lgals3, Mt1a, Npy, Plscr1, Psmd6, Rhd, Ripk3, S100a8, S100a9, Slc39a14, Slc40a1, Spink1, Trib3, Vcam1 (PMID 17082564)
- 1700009N14Rikl, Akr1b15, Chchd6, Creg1, Ctsb, Ctsd, Fabp4, Fabp5, Ftl1, Gcgr, Gfra1, Lgmn, Orc1, Ptpmt1, Serpina3n, Spmip7 (PMID 17698508)
- Epo, Nppb, Vegfa (PMID 22908232)

Phenylhydrazine results in decreased expression of mRNA:
- Cd7, Cd8a, Gzmk, Klre1, RT1-Bb, Tnfrsf17 (PMID 17698508)
- Cyp2c22, Frem2, G0s2, Nck2, Zbtb44 (PMID 17082564)

Phenylhydrazine results in increased activity of protein:
- Alas2, Dut, Tk1 (PMID 2841940)
- Gpt (PMID 33788065)

Phenylhydrazine results in decreased activity of protein:
- Cbs, Mthfr, Mtr (PMID 33788065)

Phenylhydrazine results in increased expression of protein:
- Hmox1 (PMID 17698508)

Interactions in context:
- Methotrexate inhibits the reaction [phenylhydrazine results in increased activity of ALAS2 protein] (PMID 2841940)
- Folic Acid inhibits the reaction [phenylhydrazine inhibits the reaction [ALB protein binds to Bilirubin]] (PMID 33788065)
- phenylhydrazine inhibits the reaction [ALB protein binds to Bilirubin] (PMID 33788065)
- Folic Acid inhibits the reaction [phenylhydrazine results in decreased activity of CBS protein] (PMID 33788065)
- Methotrexate inhibits the reaction [phenylhydrazine results in increased activity of DUT protein] (PMID 2841940)
- Folic Acid inhibits the reaction [phenylhydrazine results in increased activity of GPT protein] (PMID 33788065)
- Folic Acid inhibits the reaction [phenylhydrazine results in decreased activity of MTHFR protein] (PMID 33788065)
- Folic Acid inhibits the reaction [phenylhydrazine results in decreased activity of MTR protein] (PMID 33788065)
- Doxorubicin inhibits the reaction [phenylhydrazine results in increased expression of NPPB mRNA] (PMID 22908232)
- Methotrexate inhibits the reaction [phenylhydrazine results in increased activity of TK1 protein] (PMID 2841940)
- Doxorubicin inhibits the reaction [phenylhydrazine results in increased expression of VEGFA mRNA] (PMID 22908232)

Effects on cell and tissue processes:
- Folic Acid inhibits the reaction [phenylhydrazine results in increased alkaline phosphatase activity], in Plasma (PMID 33788065)
- phenylhydrazine results in increased alkaline phosphatase activity, in Plasma (PMID 33788065)
- Folic Acid affects the reaction [[phenylhydrazine affects bilirubin transport] which results in increased abundance of Bilirubin], in Blood (PMID 33788065)
- phenylhydrazine affects bilirubin transport, in Blood (PMID 33788065)
- [phenylhydrazine affects bilirubin transport] which results in increased abundance of Bilirubin, in Blood (PMID 33788065)
- Folic Acid inhibits the reaction [[phenylhydrazine affects homocysteine metabolic process] which results in increased abundance of Homocysteine], in Plasma (PMID 33788065)
- phenylhydrazine affects homocysteine metabolic process, in Plasma (PMID 33788065)
- [phenylhydrazine affects homocysteine metabolic process] which results in increased abundance of Homocysteine, in Plasma (PMID 33788065)
- [phenylhydrazine affects homocysteine metabolic process] which results in increased abundance of homocysteine thiolactone, in Plasma (PMID 33788065)
- Folic Acid inhibits the reaction [phenylhydrazine results in increased L-aspartate:2-oxoglutarate aminotransferase activity], in Plasma (PMID 33788065)
- phenylhydrazine results in increased L-aspartate:2-oxoglutarate aminotransferase activity, in Plasma (PMID 33788065)
- phenylhydrazine analog inhibits the reaction [Freund's Adjuvant results in increased leukocyte migration involved in inflammatory response] (PMID 26549477)
- phenylhydrazine analog inhibits the reaction [lipopolysaccharide, Escherichia coli O111 B4 results in increased leukocyte migration involved in inflammatory response], in Lung (PMID 26549477)
